# cyclohexane-1,3-dione acylhydrolase (decyclizing)
KEGG reaction R03211

## Equation
Cyclohexane-1,3-dione + H2O <=> 5-Oxohexanoic acid

## Compounds
- H2O (C00001, H2O)
- Cyclohexane-1,3-dione (C01066, C6H8O2)
- 5-Oxohexanoic acid (C02129, C6H10O3)

## Substrate-product pairs
- Cyclohexane-1,3-dione / 5-Oxohexanoic acid (RC00881)

## Enzymes
- cyclohexane-1,3-dione hydrolase (EC 3.7.1.10)

## Cross-references
- RHEA: 16476
